Caption: Diagram of general scheme for genetic studies of complex autoimmune diseases. GWAS studies can greatly benefit from imputation and replication studies for loci discovered in the discovery phase. For some studies replication studies are limited to those loci (genes) that are also part of pathways for genes identified as significantly associated with the disease in previous studies. This is also proposed for sequencing studies to identify less common variants in which power issues may be partially addressed by limiting replication analyses based on pathway information.
Paper: The Genetics of Human Autoimmune Disease: A Perspective on Progress in the Field and Future Directions. Michael F. Seldin. J Autoimmun. ;64:1-12. PMC4628839, F1
Pathway figure: Diagram of general scheme for genetic studies of complex autoimmune diseases
